A KEGG ortholog group

Pathways
  Focal adhesion (map04510)
  IgSF CAM signaling (map04517)
  Integrin signaling (map04518)
  Cadherin signaling (map04519)
  Adherens junction (map04520)
  Leukocyte transendothelial migration (map04670)
  Regulation of actin cytoskeleton (map04810)
  Cytoskeleton in muscle cells (map04820)
  Bacterial invasion of epithelial cells (map05100)
  Shigellosis (map05131)
  Amoebiasis (map05146)

Diseases
  Hypertrophic cardiomyopathy (H00292)
  Dilated cardiomyopathy (H00294)

Functional classification
  KEGG Orthology (KO) > Brite Hierarchies > Protein families: signaling and cellular processes > Cytoskeleton proteins
  KEGG Orthology (KO) > Brite Hierarchies > Protein families: signaling and cellular processes > Exosome
  Cytoskeleton proteins > Eukaryotic cytoskeleton proteins > Actin filaments / Microfilaments > Actin-binding proteins > Cross-linking proteins
  Exosome > Exosomal proteins > Exosomal proteins of other body fluids (saliva and urine)

Name of this ortholog: vinculin
KEGG ortholog K05700
Symbol: VCL

Genes in model organisms
  Homo sapiens (human): VCL
  Mus musculus (house mouse): Vcl
  Drosophila melanogaster (fruit fly): Vinc
  Caenorhabditis elegans (nematode): deb-1
  Rattus norvegicus (rat): Vcl
  Danio rerio (zebrafish): vclb, vcla

References
  Le Clainche C et al. Vinculin is a dually regulated actin filament barbed end-capping and side-binding protein. J Biol Chem 285:23420-32 (2010) doi:10.1074/jbc.M110.102830
